EC 1.1.1.1: alcohol dehydrogenase (BRENDA) (part 9 of 39)

Substrates and products (continued):
- cinnamaldehyde + NADH + H+ <=> cinnamyl alcohol + NAD+; Geobacillus stearothermophilus [Pennacchio 2013b]
- cinnamyl alcohol + NAD+ -> cinnamaldehyde + NADH; Euglena longa, Meyerozyma guilliermondii, Equus caballus [Morosoli 1974, Indrati 1992, Weinhold 1995]
- cinnamyl alcohol + NAD+ -> cinnamyl aldehyde + NADH + H+; Pyrobaculum calidifontis [Ashraf 2017a]
- cinnamyl alcohol + NAD+ <=> cinnamaldehyde + NADH + H+; Geobacillus stearothermophilus [Pennacchio 2013b]
- cis-4-methylcyclohexanol + NAD+ -> 4-methylcyclohexanone + NADH; Scaptodrosophila lebanonensis [Winberg 1986]
- cis-decahydro-1-naphthol + NAD+ -> ? (11% of activity compared to (S)-1-indanol); Sulfolobus acidocaldarius [Pennacchio 2010a]
- crotyl alcohol + NAD+ -> crotonaldehyde + NADH; Mus musculus, Equus caballus, Thermomicrobium roseum [Fontaine 2002, Yoon 2002]
- cycloheptanol + NAD+ -> cycloheptanone + NADH + H+; Sulfolobus acidocaldarius [Pennacchio 2013a]
- cycloheptanol + NAD+ -> cycloheptanone + NADH + H+ (37% of activity compared to (S)-1-indanol); Sulfolobus acidocaldarius [Pennacchio 2010a]
- cycloheptanol + NAD+ <=> cycloheptanone + NADH + H+; Sulfolobus acidocaldarius [Pennacchio 2010a]
- cycloheptanone + NADH -> cycloheptanol + NAD+; Carboxydothermus hydrogenoformans, Carboxydothermus hydrogenoformans Z-2901 / DSM 6008 [Zhou 2013]
- cyclohexanol + NAD+ -> cyclohexanone + NADH; Homo sapiens, Mesocricetus auratus, Rattus norvegicus, Coturnix coturnix, Scaptodrosophila lebanonensis, Triticum turgidum, Triticum monococcum, Alligator mississippiensis [Wagner 1983, Ditlow 1984, Keung 1988, Julia 1987, Nussrallah 1989, Winberg 1986, Langston 1980, Langston 1979, Keung 1996, Persson 1993]
- cyclohexanol + NAD+ -> cyclohexanone + NADH (no activity); Zea mays [Lai 1982]
- cyclohexanol + NAD+ -> cyclohexanone + NADH (oxidized by isoenzyme A2, no activity with isoenzymes B2 and C2); Mus musculus [Algar 1983]
- cyclohexanol + NAD+ -> cyclohexanone + NADH (reaction is catalyzed by the cathodic pyrazole-sensitive enzyme, no activity with the cathodic pyrazole-insensitive enzyme and by the anodic pyrazole-insensitive enzyme); Macaca mulatta [Dafeldecker 1981b]
- cyclohexanol + NAD+ -> cyclohexanone + NADH + H+; Saccharolobus solfataricus, Saccharolobus solfataricus DSM 1617, Aeropyrum pernix [Raia 1996, Giordano 1999, Raia 2001, Hirakawa 2004]
- cyclohexanol + NAD+ -> cyclohexanone + NADH + H+ (13% of the activity with (S)-(-)-1-phenylethanol); Thermus thermophilus, Thermus thermophilus HB27 / ATCC BAA-163 / DSM 7039 [Pennacchio 2008]
- cyclohexanol + NAD+ -> cyclohexanone + NADH + H+ (52% of the activity with 1-phenylethanol); Thermococcus kodakarensis [Wu 2013]
- cyclohexanol + NAD+ <=> cyclohexanone + NADH + H+; Saccharolobus solfataricus [Pennacchio 2009]
- cyclohexanol + NAD+ <=> cyclohexanone + NADH + H+ (100% activity; product: 100% activity); Thermus sp. [Hoellrigl 2008]
- cyclohexanol + NAD+ <=> cyclohexanone + NADH + H+ (12% of the activity with 2,3-butanediol); Pyrococcus furiosus [Machielsen 2006]
- cyclohexanone + NADH + H+ -> ? (activity is 2.1fold higher than with N-benzyl-3-pyrrolidinone); Magnusiomyces capitatus [Yamada-Onodera 2007]
- cyclohexanone + NADH + H+ -> cyclohexanol + NAD+; Homo sapiens, Sulfolobus acidocaldarius, Sulfolobus acidocaldarius DSM 639 [Plapp 2003, Pennacchio 2013a]
- cyclohexanone + NADH + H+ <=> cyclohexanol + NAD+ (38% of the activity with acetoin); Pyrococcus furiosus [Machielsen 2006]
- cyclohexanone + NADH -> cyclohexanol + NAD+; Equus caballus [Pietruszko 1982, Ryzewski 1977]
- cyclohexanone + NADH -> cyclohexanol + NAD+ (best cyclic ketone substrate); Pseudomonas fluorescens [Hildebrandt 2002]
- cyclooctanone + NADH -> cyclooctanol + NAD+; Carboxydothermus hydrogenoformans [Zhou 2013]
- cyclopentanol + NAD+ -> ? + NADH; Triticum turgidum, Triticum monococcum [Langston 1980, Langston 1979]
- cyclopentanol + NAD+ -> cyclopentanone + NADH + H+ (55% of the activity compared to isoborneol); Sulfolobus acidocaldarius [Pennacchio 2013a]
- cyclopentanol + NAD+ -> cyclopentanone + NADH + H+ (product: 92% of the activity with butan-2-ol); Geobacillus stearothermophilus [Guagliardi 1996]
- cyclopentanone + NADH + H+ -> ? + NAD+ (1% activity compared to cyclohexanone); Thermus sp. [Hoellrigl 2008]
- cyclopentanone + NADH -> cyclopentanol + NAD+; Carboxydothermus hydrogenoformans [Zhou 2013]
- cyclopetanone + NADH + H+ -> cyclopentanol + NAD+; Saccharolobus solfataricus [Rella 1987]
- D-allonate + NADH + H+ -> ? (10% activity compared to 2-dehydro-3-deoxy-D-gluconate); Sphingomonas sp. A1 [Beer 2018]
- D-altronate + NADH + H+ -> ? (8% activity compared to 2-dehydro-3-deoxy-D-gluconate); Sphingomonas sp. A1 [Beer 2018]
- D-arabinose + NADH + H+ -> D-arabitol + NAD+ (66% of the activity with 2,3-butanediol); Pyrococcus furiosus [Machielsen 2006]
- D-arabitol + NADH + H+ -> D-lyxose + D-arabinose + NAD+; Sphingomonas sp. A1 [Beer 2018]
- D-erythrose + NAD+ -> ?; Sphingomonas sp. A1 [Beer 2018]
- D-glucitol + NAD+ -> ? + NADH; Triticum turgidum, Triticum monococcum [Langston 1980, Langston 1979]
- D-gluconate + NADH + H+ -> ? (79% activity compared to 2-dehydro-3-deoxy-D-gluconate); Sphingomonas sp. A1 [Beer 2018]
- D-glyceraldehyde + NAD+ -> ?; Sphingomonas sp. A1 [Beer 2018]
- D-mannonate + NADH + H+ -> ? (37% activity compared to 2-dehydro-3-deoxy-D-gluconate); Sphingomonas sp. A1 [Beer 2018]
- D-ribonate + NADH + H+ -> ? (0.3% activity compared to 2-dehydro-3-deoxy-D-gluconate); Sphingomonas sp. A1 [Beer 2018]
- D-sorbitol + NADH + H+ -> L-gulose + NAD+ (0.01% activity compared to 2-dehydro-3-deoxy-D-gluconate); Sphingomonas sp. A1 [Beer 2018]
- D-talonate + NADH + H+ -> ? (3% activity compared to 2-dehydro-3-deoxy-D-gluconate); Sphingomonas sp. A1 [Beer 2018]
- D-threose + NAD+ -> ?; Sphingomonas sp. A1 [Beer 2018]
- D-xylonate + NADH + H+ -> ? (1% activity compared to 2-dehydro-3-deoxy-D-gluconate); Sphingomonas sp. A1 [Beer 2018]
- decahydro-2-naphthol + NAD+ -> ? (37% activity compared to cyclohexanol); Thermus sp. [Hoellrigl 2008]
- decan-1-ol + NAD+ <=> decanal + NADH + H+; Geobacillus thermodenitrificans [Liu 2009]
- decyl aldehyde + NADH + H+ -> 1-decanol + NAD+ (21% activity compared to benzyl alcohol); Pseudomonas putida [Tasaki 2006]
- diacetyl + 2 NADH + 2 H+ <=> 2,3-butandiol + 2 NAD+; [Candida] maris [Kawano 2011]
- diacetyl + NADH + H+ -> ? (16.1fold higher activity compared to activity with N-benzyl-3-pyrrolidinone); Devosia riboflavina, Devosia riboflavina KNK10702 [Kizaki 2008]
- diacetyl + NADH + H+ -> acetoin + NAD+ (150% of the activity with acetoin); Pyrococcus furiosus [Machielsen 2006]
- diethylketone + NADH + H+ <=> 3-pentanol + NAD+; [Candida] maris [Kawano 2011]
- digitose + NAD+ -> ? + NADH; Homo sapiens [Wagner 1984]
- dihydro-4,4-dimethyl-2,3-furandione + NADH + H+ -> ? (13.1fold higher activity compared to activity with N-benzyl-3-pyrrolidinone); Devosia riboflavina [Kizaki 2008]
- dihydroxyacetone + NADH + H+ -> glycerol + NAD+ (36% of the activity with acetoin); Pyrococcus furiosus [Machielsen 2006]
- dihydroxyacetone phosphate + NADH + H+ -> glycerol phosphate + NAD+ (82% of the activity with acetoin); Pyrococcus furiosus [Machielsen 2006]
- DL-glyceraldehyde + H+ -> glycerol + NAD+ (31% of the activity with acetoin); Pyrococcus furiosus [Machielsen 2006]
- docosanol + NAD+ -> ? + NADH + H+ (immobilized HLAD shows about 60% reaction rate and free HLAD shows about 20% reaction rate with docosanol compared to ethanol at pH 8.8 and 30°C); Equus caballus [Cea 2009]
- dodecan-1-ol + NAD+ <=> dodecanal + NADH + H+; Geobacillus thermodenitrificans [Liu 2009]
- dodecanol + NAD+ -> dodecanal + NADH + H+ (immobilized HLAD shows about 60% reaction rate and free HLAD shows about 35% reaction rate with dodecanol compared to ethanol at pH 8.8 and 30°C); Equus caballus [Cea 2009]
- eicosan-1-ol + NAD+ <=> n-eicosanal + NADH + H+; Geobacillus thermodenitrificans [Liu 2009]
- ethanol + 3-benzoylpyridine-adenine dinucleotide -> acetaldehyde + ? (rapid equilibrium bi bi mechanism); Equus caballus [Samama 1986]
- ethanol + acycloNAD+ -> acetaldehyde + acycloNADH + H+ (acycloNAD+ i.e. NAD+-analogue, where the nicotinamide ribosyl moietyhas been replaced by the nicotinamide (2-hydroxyethoxy)methyl moiety); Equus caballus [Malver 2014]
- ethanol + beta-NAD+ -> acetaldehyde + NADH + H+; Saccharomyces cerevisiae [Abuin 2008]
- ethanol + NAD+ -> acetaldehyde + NADH; Ctenopharyngodon idella, Homo sapiens, Rattus norvegicus, Saimiri sciureus, Equus caballus, Oryctolagus cuniculus, Mesocricetus auratus, Saara hardwickii, Oncorhynchus mykiss, Coturnix coturnix, Drosophila melanogaster, Drosophila virilis, Drosophila simulans, Zymomonas mobilis, Chlamydomonas moewusii, Glycine max, Petroselinum crispum, Camellia sinensis, Brassica napus, Zea mays, Triticum turgidum, Triticum monococcum, Saccharomyces cerevisiae, Alligator mississippiensis, Mus musculus, Thermoanaerobacter brockii, Geobacillus stearothermophilus, Entamoeba histolytica, Entamoeba histolytica HM1, Escherichia coli, Pseudomonas aeruginosa, Klebsiella pneumoniae, Hafnia alvei, Klebsiella oxytoca, Fragaria x ananassa, Neurospora crassa, Neurospora crassa DSM 1257 [Fong 1991, Herrera 1983, Woronick 1975, Wagner 1983, Ditlow 1984, Bosron 1983, Bosron 1977, Burnell 1989, Dafeldecker 1981a, Dworschack 1977, Hoshino 1985, Keung 1988, Hjelmqvist 1996, Kedishvili 1995, Bauermeister 1978, Nussrallah 1989, Juan 1981, Lee 1982, Wills 1981, Grondal 1983, Tihanyi 1989, Liang 1990, Hatanaka 1972, Stiborova 1979, Lai 1982]
- ethanol + NAD+ -> acetaldehyde + NADH; further papers [Leblova 1972, Langston 1980, Langston 1979, Drewke 1988, Weinhold 1995, Keung 1996, Yin 1990, Osterman 1993, Persson 1993, Gergel 1996, Stroemberg 2002, Plapp 2003, Fontaine 2002, Martras 2004b, Miroliaei 2002, Vanni 2002, Shim 2003, Avila 2002, Nosova 1997, Haseba 2006, Koutsompogeras 2006, Maestre 2008, Park 2007]
- ethanol + NAD+ -> acetaldehyde + NADH (76% of the activity with 2-phenylethanol); Brevibacterium sp., Brevibacterium sp. KU 1309 [Hirano 2005]
- ethanol + NAD+ -> acetaldehyde + NADH (class III isoenzyme chi-ADH oxidizes ethanol very poorly); Homo sapiens [Wagner 1984]
- ethanol + NAD+ -> acetaldehyde + NADH (isoenzyme ADH-1 and ADH-3, no activity with isoenzyme ADH-2); Rattus norvegicus [Julia 1987]
- ethanol + NAD+ -> acetaldehyde + NADH (no activity with isoenzyme B2, oxidized by isoenzyme A2 and C2); Mus musculus [Algar 1983]
- ethanol + NAD+ -> acetaldehyde + NADH (no oxidation with class III enzyme); Homo sapiens [Dafeldecker 1986]
- ethanol + NAD+ -> acetaldehyde + NADH (proton and hydride equivalent transfer in the alcohol dehydrogenase enzymatic reaction are modulated by the correlated motions between NAD+ and the cofactor domain); Geobacillus stearothermophilus [Zhang 2007]
- ethanol + NAD+ -> acetaldehyde + NADH + H+; Saccharolobus solfataricus, Mucor circinelloides, Mucor circinelloides YR-1, Saccharomyces cerevisiae, Zymomonas mobilis, Equus caballus, Methylorubrum extorquens, Saccharolobus solfataricus DSM 1617, Sulfolobus sp., Sulfolobus sp. RC3, Saccharolobus solfataricus P2, Picrophilus torridus, Schizosaccharomyces pombe, Thermoanaerobacter ethanolicus, Thermoanaerobacter ethanolicus JW 200, Thermoanaerobacter brockii, Anastrepha fraterculus, Anastrepha obliqua, Parageobacillus thermoglucosidasius, Euglena gracilis, Euglena gracilis Z, Mus musculus, Aeropyrum pernix, Citrobacter sp., Arabidopsis thaliana, Geobacillus stearothermophilus, Geobacillus stearothermophilus DSM 2334 [Rella 1987, Duron-Castellanos 2005, Park 2005, Kalnenieks 2005, Negoro 2005, Koutsompogeras 2006, Ikegaya 2005, Raia 1996, Cannio 1996, Esposito 2002, Chong 2007, Raia 2001, Hess 2008, Crichton 2007, Peng 2008, Zhao 2009, Miyawaki 2008, Barzegar 2009, Carvalho 2009, Devi 2009, Jeon 2008, Palma-Gutierrez 2008, Haseba 2008, Hirakawa 2004, Moosavi-Movahedi 2013]
- ethanol + NAD+ -> acetaldehyde + NADH + H+; further papers [Tsuji 2016a, Cheng 2013, Guo 2019]
- ethanol + NAD+ -> acetaldehyde + NADH + H+ (100% activity); Thermoplasma acidophilum [Marino-Marmolejo 2009]
- ethanol + NAD+ -> acetaldehyde + NADH + H+ (33% of the activity with 1,4-butanediol); Pyrobaculum calidifontis [Ashraf 2017a]
- ethanol + NAD+ -> acetaldehyde + NADH + H+ (63% activity compared to 1-propanol); Bacillus subtilis, Bacillus subtilis R5 [Ashraf 2017b]

References:
[Fong 1991] Fong, W.P. Isolation and characterization of grass carp (Ctenopharyngodon idellus) liver alcohol dehydrogenase (1991), Comp. Biochem. Physiol. B, 98, 297-302.
[Herrera 1983] Herrera, E.; Zorzano, A.; Fresneda, V. Comparative kinetics of human and rat liver alcohol dehydrogenase (1983), Biochem. Soc. Trans., 11, 729-730.
[Dafeldecker 1986] Dafeldecker, W.P.; Vallee, B.L. Organ-specific human alcohol dehydrogenase: isolation and characterization of isozymes from testis (1986), Biochem. Biophys. Res. Commun., 134, 1056-1063.
[Woronick 1975] Woronick, C.L. Alcohol dehydrogenase from human liver (1975), Methods Enzymol., 41B, 369-374.
[Wagner 1983] Wagner, F.W.; Burger, A.R.; Vallee, B.L. Kinetic properties of human liver alcohol dehydrogenase: oxidation of alcohols by class I isoenzymes (1983), Biochemistry, 22, 1857-1863.
[Ditlow 1984] Ditlow, C.C.; Holmquist, B.; Morelock, M.M.; Vallee, B.L. Physical and enzymatic properties of a class II alcohol dehydrogenase isozyme of human liver: pi-ADH (1984), Biochemistry, 23, 6363-6368.
[Wagner 1984] Wagner, F.W.; Pares, X.; Holmquist, B.; Vallee, B.L. Physical and enzymatic properties of a class III isozyme of human liver alcohol dehydrogenase: chi-ADH (1984), Biochemistry, 23, 2193-2199.
[Bosron 1983] Bosron, W.F.; Magnes, L.J.; Li, T.K. Kinetic and electrophoretic properties of native and recombined isoenzymes of human liver alcohol dehydrogenase (1983), Biochemistry, 22, 1852-1857.
[Bosron 1977] Bosron, W.F.; Li, T.K. Isolation and characterization of an anodic form of human liver alcohol dehydrogenase (1977), Biochem. Biophys. Res. Commun., 74, 85-91.
[Burnell 1989] Burnell, J.C.; Li, T.K.; Bosron, W.F. Purification and steady-state kinetic characterization of human liver beta 3 beta 3 alcohol dehydrogenase (1989), Biochemistry, 28, 6810-6815.
[Dafeldecker 1981a] Dafeldecker, W.P.; Pares, X.; Vallee, B.L.; Bosron, W.F.; Li, T.K. Simian liver alcohol dehydrogenase: isolation and characterization of isoenzymes from Saimiri sciureus (1981), Biochemistry, 20, 856-861.
[Dafeldecker 1981b] Dafeldecker, W.P.; Meadow, P.E.; Pares, X.; Vallee, B.L. Simian liver alcohol dehydrogenase: isolation and characterization of isoenzymes from Macaca mulatta (1981), Biochemistry, 20, 6729-6734.
[Pietruszko 1982] Pietruszko, R. Alcohol dehydrogenase from horse liver, steroid-active SS isoenzyme (1982), Methods Enzymol., 89, 429-435.
[Samama 1986] Samama, J.P.; Hirsch, D.; Goulas, P.; Biellmann, J.F. Dependence of the substrate specificity and kinetic mechanism of horse-liver alcohol dehydrogenase on the size of the C-3 pyridinium substituent. 3-Benzoylpyridine-adenine dinucleotide (1986), Eur. J. Biochem., 159, 375-380.
[Dworschack 1977] Dworschack, R.T.; Plapp, B.V. Kinetics of native and activated isozymes of horse liver alcohol dehydrogenase (1977), Biochemistry, 16, 111-116.
[Ryzewski 1977] Ryzewski, C.N.; Pietruszko, R. Horse liver alcohol dehydrogenase SS: purification and characterization of the homogenous isoenzyme (1977), Arch. Biochem. Biophys., 183, 73-82.
[Hoshino 1985] Hoshino, T.; Ishigura, I.; Ohta, Y. Rabbit liver alcohol dehydrogenase: purification and properties (1985), J. Biochem., 97, 1163-1172.
[Keung 1988] Keung, W.M. A genuine organ specific alcohol dehydrogenase from hamster testes: isolation, characterization and developmental changes (1988), Biochem. Biophys. Res. Commun., 156, 38-45.
[Algar 1983] Algar, E.M.; Seeley, T.L.; Holmes, R.S. Purification and molecular properties of mouse alcohol dehydrogenase isozymes (1983), Eur. J. Biochem., 137, 139-147.
[Julia 1987] Julia, P.; Farres, J.; Pares, X. Characterization of three isoenzymes of rat alcohol dehydrogenase. Tissue distribution and physical and enzymatic properties (1987), Eur. J. Biochem., 162, 179-189.
[Hjelmqvist 1996] Hjelmqvist, L.; Shafqqat, J.; Siddiqi, A.R.; Joernvall, H. Linking of isoenzyme and class variability patterns in the emergence of novel alcohol dehydrogenase functions. Characterization of isozymes in Uromastix hardwickii (1996), Eur. J. Biochem., 236, 563-570.
[Kedishvili 1995] Kedishvili, N.Y.; Bosron, W.F.; Stone, C.L.; Hurley, T.D.; Peggs, C.F.; Thomasson, H.R.; Popov, K.M.; Carr, L.G.; Edenberg, H.J.; Li, T.K. Expression and kinetic characterization of recombinant human stomach alcohol dehydrogenase. Active-site amino acid sequence explains substrate specificity copared with liver isozymes (1995), J. Biol. Chem., 270, 3625-3630.
[Bauermeister 1978] Bauermeister, A.; Sargent, J. Purification and properties of an alcohol dehydrogenase from the liver and intestinal caecum of rainbow trout (Salmo gairdnerii) (1978), Biochem. Soc. Trans., 6, 222-224.
[Nussrallah 1989] Nussrallah, B.A.; Dam, R.; Wagner, F.W. Characterization of Coturnix quail liver alcohol dehydrogenase enzymes (1989), Biochemistry, 28, 6245-6251.
[Winberg 1986] Winberg, J.O.; Hovik, R.; McKinley-McKee, J.S.; Juan, E.; Gonzalez-Duarte, R. Biochemical properties of alcohol dehydrogenase from Drosophila lebanonensis (1986), Biochem. J., 235, 481-490.
[Juan 1981] Juan, E.; Gonzalez-Duarte, R. Determination of some biochemical and structural features of alcohol dehydrogenases from Drosophila simulans and Drosophila virilis. Comparison of their properties with the Drosophila melanogaster Adhs enzyme (1981), Biochem. J., 195, 61-69.
[Lee 1982] Lee, C.Y. Alcohol dehydrogenase from Drosophila melanogaster (1982), Methods Enzymol., 89, 445-450.
[Rella 1987] Rella, R.; Raia, C.A.; Pensa, M.; Pisani, F.M.; Gambacorta, A.; de Rosa, M.; Rossi, M. A novel archaebacterial NAD+-dependent alcohol dehydrogenase. Purification and properties (1987), Eur. J. Biochem., 167, 475-479.
[Wills 1981] Wills, C.; Kratofil, P.; Londo, D.; Martin, T. Characterization of the two alcohol dehydrogenases of Zymomonas mobilis (1981), Arch. Biochem. Biophys., 210, 775-785.
[Grondal 1983] Grondal, E.J.M.; Betz, A.; Kreuzberg, K. Partial purification and properties of alcohol dehydrogenase from unicellular green alga Chlamydomonas moewusii (1983), Phytochemistry, 22, 1695-1699.
[Tihanyi 1989] Tihanyi, K.; Talbot, B.; Brzezinski, R.; Thirion, J.P. Purification and characterization of alcohol dehydrogenase from soybean (1989), Phytochemistry, 28, 1335-1338.
[Liang 1990] Liang, Z.Q.; Hayase, F.; Nishimura, T.; Kato, H. Purification and characterization of NAD-dependent alcohol dehydrogenase and NADH-dependent 2-oxoaldehyde reductase from parsley (1990), Agric. Biol. Chem., 54, 1717-1719.
[Hatanaka 1972] Hatanaka, A.; Harada, T. Purification and properties of alcohol dehydrogenase from tea seeds (1972), Agric. Biol. Chem., 36, 2033-2035.
[Stiborova 1979] Stiborova, M.; Leblova, S. Kinetics of the reaction catalysed by rape alcohol dehydrogenase (1979), Phytochemistry, 18, 23-24.
[Lai 1982] Lai, Y.K.; Chandlee, J.M.; Scandalios, J.G. Purification and characterization of three non-allelic alcohol dehydrogenase isoenzymes in maize (1982), Biochim. Biophys. Acta, 706, 9-18.
[Leblova 1972] Leblova, S.; Ehlichova, D. Purification and some properties of alcohol dehydrogenase from maize (1972), Phytochemistry, 11, 1345-1346.
[Langston 1980] Langston, P.J.; Pace, C.N.; Hart, G.E. Wheat alcohol dehydrogenase iszymes. Purification, characterization, and gene expression (1980), Plant Physiol., 65, 518-522.
[Langston 1979] Langston, P.J.; Hart, G.E.; Pace, C.N. Purification and partial characterization of alcohol dehydrogenase from wheat (1979), Arch. Biochem. Biophys., 196, 611-618.
[Morosoli 1974] Morosoli, R.; Begin-Heick, N. The partial purification and characterization of cytosol alcohol dehydrogenase from Astasia (1974), Biochem. J., 141, 469-475.
[Indrati 1992] Indrati, R.; Ohita, Y. Purification and properties of alcohol dehydrogenase from a mutant strain of Candida guilliermondii (1992), Can. J. Microbiol., 38, 953-957.
[Drewke 1988] Drewke, C.; Ciriacy, M. Overexpression, purification and properties of alcohol dehydrogenase IV from Saccharomyces cerevisiae (1988), Biochim. Biophys. Acta, 950, 54-60.
[Weinhold 1995] Weinhold, E.G.; Benner, S.A. Engineering yeast alcohol dehydrogenase. Replacing Trp54 by Leu broadens substrate specificity (1995), Protein Eng., 8, 457-461.
[Keung 1996] Keung, W.M. Isolation and characterization of three alcohol dehydrogenase isozymes from Syrian golden hamster (1996), Alcohol. Clin. Exp. Res., 20, 213-220.
[Yin 1990] Yin, S.J.; Wang, M.F.; Liao, C.S.; Chen, C.M.; Wu, C.W. Identification of a human stomach alcohol dehydrogenase with distinctive kinetic properties (1990), Biochem. Int., 22, 829-835.
[Osterman 1993] Osterman, J.C.; Chiang, Y.; Markwell, J. Characterization of mutation-induced changes in the maize (Zea mays L.) ADH1-1S1108 alcohol dehydrogenase (1993), Biochem. Genet., 31, 497-506.
[Persson 1993] Persson, B.; Bergman, T.; Keung, W.M.; Waldenstroem, U.; Holmquist, B.; Vallee, B.L.; Joernvall, H. Basic features of class-I alcohol dehydrogenase variable and constant segments coordinated by inter-class and intra-class variabvility. Conclusions from characterization of the alligator enzyme (1993), Eur. J. Biochem., 216, 49-56.
[Gergel 1996] Gergel, D.; Cederbaum, A.I. Inhibition of the catalytic activity of alcohol dehydrogenase by nitric oxide is associated with S nitrosylation and the release of zinc (1996), Biochemistry, 35, 16186-16194.
[Hildebrandt 2002] Hildebrandt, P.; Musidlowska, A.; Bornscheuer, U.T.; Altenbuchner, J. Cloning, functional expression and biochemical characterization of a stereoselective alcohol dehydrogenase from Pseudomonas fluorescens DSM50106 (2002), Appl. Microbiol. Biotechnol., 59, 483-487.
[Stroemberg 2002] Stroemberg, P.; Svensson, S.; Hedberg, J.J.; Nordling, E.; Hoog, J.O. Identification and characterisation of two allelic forms of human alcohol dehydrogenase 2 (2002), Cell. Mol. Life Sci., 59, 552-559.
[Plapp 2003] Plapp, B.V.; Berst, K.B. Specificity of human alcohol dehydrogenase 1C*2 (gamma2gamma2) for steroids and simulation of the uncompetitive inhibition of ethanol metabolism (2003), Chem. Biol. Interact., 143-144, 183-193.
[Fontaine 2002] Fontaine, F.R.; Dunlop, R.A.; Petersen, D.R.; Burcham, P.C. Oxidative bioactivation of crotyl alcohol to the toxic endogenous aldehyde crotonaldehyde: association of protein carbonylation with toxicity in mouse hepatocytes (2002), Chem. Res. Toxicol., 15, 1051-1058.
[Yoon 2002] Yoon, S.Y.; Noh, H.S.; Kim, E.H.; Kong, K.H. The highly stable alcohol dehydrogenase of Thermomicrobium roseum: purification and molecular characterization (2002), Comp. Biochem. Physiol. B, 132, 415-422.
[Martras 2004b] Martras, S.; Alvarez, R.; Martinez, S.E.; Torres, D.; Gallego, O.; Duester, G.; Farres, J.; de Lera, A.R.; Pares, X. The specificity of alcohol dehydrogenase with cis-retinoids. Activity with 11-cis-retinol and localization in retina (2004), Eur. J. Biochem., 271, 1660-1670.
[Miroliaei 2002] Miroliaei, M.; Nemat-Gorgani, M. Effect of organic solvents on stability and activity of two related alcohol dehydrogenases: a comparative study (2002), Int. J. Biochem. Cell Biol., 34, 169-175.
[Vanni 2002] Vanni, A.; Anfossi, L.; Pessione, E.; Giovannoli, C. Catalytic and spectroscopic characterisation of a copper-substituted alcohol dehydrogenase from yeast (2002), Int. J. Biol. Macromol., 30, 41-45.
[Shim 2003] Shim, E.J.; Jeon, S.H.; Kong, K.H. Overexpression, purification, and biochemical characterization of the thermostable NAD-dependent alcohol dehydrogenase from Bacillus stearothermophilus (2003), J. Microbiol. Biotechnol., 13, 738-744.
[Avila 2002] Avila, E.E.; Martinez-Alcaraz, E.R.; Barbosa-Sabanero, G.; Rivera-Baron, E.I.; Arias-Negrete, S.; Zazueta-Sandoval, R. Subcellular localization of the NAD+-dependent alcohol dehydrogenase in Entamoeba histolytica trophozoites (2002), J. Parasitol., 88, 217-222.
[Nosova 1997] Nosova, T.; Jousimies-Somer, H.; Kaihovaara, P.; Jokelainen, K.; Heine, R.; Salaspuro, M. Characteristics of alcohol dehydrogenases of certain aerobic bacteria representing human colonic flora (1997), Alcohol. Clin. Exp. Res., 21, 489-494.
[Duron-Castellanos 2005] Duron-Castellanos, A.; Zazueta-Novoa, V.; Silva-Jimenez, H.; Alvarado-Caudillo, Y.; Pena Cabrera, E.; Zazueta-Sandoval, R. Detection of NAD+dependent alcohol dehydrogenase activities in YR-1 strain of Mucor circinelloides, a potential bioremediator of petroleum contaminated soils (2005), Appl. Biochem. Biotechnol., 121-124, 279-288.
[Machielsen 2006] Machielsen, R.; Uria, A.R.; Kengen, S.W.; van der Oost, J. Production and characterization of a thermostable alcohol dehydrogenase that belongs to the aldo-keto reductase uperfamily (2006), Appl. Environ. Microbiol., 72, 233-238.
[Park 2005] Park, H.; Kidman, G.; Northrop, D.B. Effects of pressure on deuterium isotope effects of yeast alcohol dehydrogenase using alternative substrates (2005), Arch. Biochem. Biophys., 433, 335-340.
[Kalnenieks 2005] Kalnenieks, U.; Galinina, N.; Toma, M.M. Physiological regulation of the properties of alcohol dehydrogenase II (ADH II) of Zymomonas mobilis: NADH renders ADH II resistant to cyanide and aeration (2005), Arch. Microbiol., 183, 450-455.
[Haseba 2006] Haseba, T.; Duester, G.; Shimizu, A.; Yamamoto, I.; Kameyama, K.; Ohno, Y. In vivo contribution of class III alcohol dehydrogenase (ADH3) to alcohol metabolism through activation by cytoplasmic solution hydrophobicity (2006), Biochim. Biophys. Acta, 1762, 276-283.
[Negoro 2005] Negoro, M.; Wakabayashi, I. Enhancement of alcohol dehydrogenase activity in vitro by acetylsalicylic acid (2005), Eur. J. Pharmacol., 523, 25-28.
[Koutsompogeras 2006] Koutsompogeras, P.; Kyriacou, A.; Zabetakis, I. Characterizing NAD-dependent alcohol dehydrogenase enzymes of Methylobacterium extorquens and strawberry (Fragaria x ananassa cv. Elsanta) (2006), J. Agric. Food Chem., 54, 235-242.
[Ikegaya 2005] Ikegaya, K. Kinetic analysis about the effects of neutral salts on the thermal stability of yeast alcohol dehydrogenase (2005), J. Biochem., 137, 349-354.
[Hirano 2005] Hirano, J.; Miyamoto, K.; Ohta, H. Purification and characterization of the alcohol dehydrogenase with a broad substrate specificity originated from 2-phenylethanol-assimilating Brevibacterium sp. KU 1309 (2005), J. Biosci. Bioeng., 100, 318-322.
[Raia 1996] Raia, C.A.; Caruso, C.; Marino, M.; Vespa, N.; Rossi, M. Activation of Sulfolobus solfataricus alcohol dehydrogenase by modification of cysteine residue 38 with iodoacetic acid (1996), Biochemistry, 35, 638-647.
[Giordano 1999] Giordano, A.; Cannio, R.; La Cara, F.; Bartolucci, S.; Rossi, M.; Raia, C.A. Asn249Tyr substitution at the coenzyme binding domain activates Sulfolobus solfataricus alcohol dehydrogenase and increases its thermal stability. (1999), Biochemistry, 38, 3043-3054.
[Tasaki 2006] Tasaki, Y.; Yoshikawa, H.; Tamura, H. Isolation and characterization of an alcohol dehydrogenase gene from the octylphenol polyethoxylate degrader Pseudomonas putida S-5 (2006), Biosci. Biotechnol. Biochem., 70, 1855-1863.
[Cannio 1996] Cannio, R.; Fiorentino, G.; Carpinelli, P.; Rossi, M.; Bartolucci, S. Cloning and overexpression in Escherichia coli of the genes encoding NAD-dependent alcohol dehydrogenase from two Sulfolobus species (1996), J. Bacteriol., 178, 301-305.
[Esposito 2002] Esposito, L.; Sica, F.; Raia, C.A.; Giordano, A.; Rossi, M.; Mazzarella, L.; Zagari, A. Crystal structure of the alcohol dehydrogenase from the hyperthermophilic archaeon Sulfolobus solfataricus at 1.85 A resolution (2002), J. Mol. Biol., 318, 463-477.
[Chong 2007] Chong, P.K.; Burja, A.M.; Radianingtyas, H.; Fazeli, A.; Wright, P.C. Proteome and transcriptional analysis of ethanol-grown Sulfolobus solfataricus P2 reveals ADH2, a potential alcohol dehydrogenase (2007), J. Proteome Res., 6, 3985-3994.
[Raia 2001] Raia, C.A.; Giordano, A.; Rossi, M. Alcohol dehydrogenase from Sulfolobus solfataricus (2001), Methods Enzymol., 331, 176-195.
[Pennacchio 2008] Pennacchio, A.; Pucci, B.; Secundo, F.; La Cara, F.; Rossi, M.; Raia, C.A. Purification and characterization of a novel recombinant highly enantioselective short-chain NAD(H)-dependent alcohol dehydrogenase from Thermus thermophilus (2008), Appl. Environ. Microbiol., 74, 3949-3958.
[Maestre 2008] Maestre, O.; Garcia-Martinez, T.; Peinado, R.A.; Mauricio, J.C. Effects of ADH2 overexpression in Saccharomyces bayanus during alcoholic fermentation (2008), Appl. Environ. Microbiol., 74, 702-707.
[Park 2007] Park, Y.C.; San, K.Y.; Bennett, G.N. Characterization of alcohol dehydrogenase 1 and 3 from Neurospora crassa FGSC2489 (2007), Appl. Microbiol. Biotechnol., 76, 349-356.
[Hess 2008] Hess, M.; Antranikian, G. Archaeal alcohol dehydrogenase active at increased temperatures and in the presence of organic solvents (2008), Appl. Microbiol. Biotechnol., 77, 1003-1013.
[Crichton 2007] Crichton, P.G.; Affourtit, C.; Moore, A.L. Identification of a mitochondrial alcohol dehydrogenase in Schizosaccharomyces pombe: new insights into energy metabolism (2007), Biochem. J., 401, 459-464.
[Zhang 2007] Zhang, X.; Bruice, T.C. Temperature-dependent structure of the E x S complex of Bacillus stearothermophilus alcohol dehydrogenase (2007), Biochemistry, 46, 837-843.
[Yamada-Onodera 2007] Yamada-Onodera, K.; Fukui, M.; Tani, Y. Purification and characterization of alcohol dehydrogenase reducing N-benzyl-3-pyrrolidinone from Geotrichum capitatum (2007), J. Biosci. Bioeng., 103, 174-178.
[Kizaki 2008] Kizaki, N.; Yasohara, Y.; Nagashima, N.; Hasegawa, J. Characterization of novel alcohol dehydrogenase of Devosia riboflavina involved in stereoselective reduction of 3-pyrrolidinone derivatives (2008), J. Mol. Catal. B, 51, 73-80.
[Abuin 2008] Abuin, E.; Lissi, E.; Leon, L. Kinetics of ethanol oxidation catalyzed by yeast alcohol dehydrogenase in aqueous solutions of sodium dodecylsulfate (2008), Protein J., 27, 247-252.
[Peng 2008] Peng, H.; Wu, G.; Shao, W. The aldehyde/alcohol dehydrogenase (AdhE) in relation to the ethanol formation in Thermoanaerobacter ethanolicus JW200 (2008), Anaerobe, 14, 125-127.
[Zhao 2009] Zhao, Q.; Hou, Y.; Gong, G.H.; Yu, M.A.; Jiang, L.; Liao, F. Characterization of alcohol dehydrogenase from permeabilized brewers yeast cells immobilized on the derived attapulgite nanofibers (2009), Appl. Biochem. Biotechnol., 160, 2287-2299.
[Hoellrigl 2008] Hoellrigl, V.; Hollmann, F.; Kleeb, A.C.; Buehler, K.; Schmid, A. TADH, the thermostable alcohol dehydrogenase from Thermus sp. ATN1: a versatile new biocatalyst for organic synthesis (2008), Appl. Microbiol. Biotechnol., 81, 263-273.
[Miyawaki 2008] Miyawaki, O.; Ma, G.; Horie, T.; Hibi, A.; Ishikawa, T.; Kimura, S. Thermodynamic, kinetic, and operational stabilities of yeast alcohol dehydrogenase in sugar and compatible osmolyte solutions (2008), Enzyme Microb. Technol., 43, 495-499.
[Cea 2009] Cea, G.; Wilson, L.; Bolivar, J.; Markovits, A.; Illanes, A. Effect of chain length on the activity of free and immobilized alcohol dehydrogenase towards aliphatic alcohols (2009), Enzyme Microb. Technol., 44, 135-138.
[Barzegar 2009] Barzegar, A.; Moosavi-Movahedi, A.; Pedersen, J.; Miroliaei, M. Comparative thermostability of mesophilic and thermophilic alcohol dehydrogenases: Stability-determining roles of proline residues and loop conformations (2009), Enzyme Microb. Technol., 45, 73-79.
[Pennacchio 2009] Pennacchio, A.; Esposito, L.; Zagari, A.; Rossi, M.; Raia, C.A. Role of Tryptophan 95 in substrate specificity and structural stability of Sulfolobus solfataricus alcohol dehydrogenase (2009), Extremophiles, 13, 751-761.
[Carvalho 2009] Carvalho, E.; Solferini, V.; Matioli, S. Alcohol dehydrogenase activities and ethanol tolerance in Anastrepha (Diptera, Tephritidae) fruit-fly species and their hybrids (2009), Genet. Mol. Biol., 32, 177-185.
[Devi 2009] Devi, P.G.; Chakraborty, P.K.; Dasgupta, D. Inhibition of a Zn(II)-containing enzyme, alcohol dehydrogenase, by anticancer antibiotics, mithramycin and chromomycin A3 (2009), J. Biol. Inorg. Chem., 14, 347-359.
[Jeon 2008] Jeon, Y.J.; Fong, J.C.; Riyanti, E.I.; Neilan, B.A.; Rogers, P.L.; Svenson, C.J. Heterologous expression of the alcohol dehydrogenase (adhI) gene from Geobacillus thermoglucosidasius strain M10EXG (2008), J. Biotechnol., 135, 127-133.
[Palma-Gutierrez 2008] Palma-Gutierrez, H.; Rodriguez-Zavala, J.; Jasso-Chavez, R.; Moreno-Sanchez, R.; Saavedra, E. Gene cloning and biochemical characterization of an alcohol dehydrogenase from Euglena gracilis (2008), J. Eukaryot. Microbiol., 55, 554-561.
[Haseba 2008] Haseba, T.; Sugimoto, J.; Sato, S.; Abe, Y.; Ohno, Y. Phytophenols in whisky lower blood acetaldehyde level by depressing alcohol metabolism through inhibition of alcohol dehydrogenase 1 (class I) in mice (2008), Metab. Clin. Exp., 57, 1753-1759.
[Marino-Marmolejo 2009] Marino-Marmolejo, E.N.; De Leon-Rodriguez, A.; de la Rosa, A.P.; Santos, L. Heterologous expression and characterization of an alcohol dehydrogenase from the archeon Thermoplasma acidophilum (2009), Mol. Biotechnol., 42, 61-67.
[Pennacchio 2013a] Pennacchio, A.; Sannino, V.; Sorrentino, G.; Rossi, M.; Raia, C.A.; Esposito, L. Biochemical and structural characterization of recombinant short-chain NAD(H)-dependent dehydrogenase/reductase from Sulfolobus acidocaldarius highly enantioselective on diaryl diketone benzil (2013), Appl. Microbiol. Biotechnol., 97, 3949-3964.
[Pennacchio 2010a] Pennacchio, A.; Giordano, A.; Pucci, B.; Rossi, M.; Raia, C.A. Biochemical characterization of a recombinant short-chain NAD(H)-dependent dehydrogenase/reductase from Sulfolobus acidocaldarius (2010), Extremophiles, 14, 193-204.
[Kawano 2011] Kawano, S.; Yano, M.; Hasegawa, J.; Yasohara, Y. Purification and characterization of an NADH-dependent alcohol dehydrogenase from Candida maris for the synthesis of optically active 1-(pyridyl)ethanol derivatives (2011), Biosci. Biotechnol. Biochem., 75, 1055-1060.
[Zhou 2013] Zhou, S.; Zhang, S.C.; Lai, D.Y.; Zhang, S.L.; Chen, Z.M. Biocatalytic characterization of a short-chain alcohol dehydrogenase with broad substrate specificity from thermophilic Carboxydothermus hydrogenoformans (2013), Biotechnol. Lett., 35, 359-365.
[Pennacchio 2013b] Pennacchio, A.; Rossi, M.; Raia, C.A. Synthesis of cinnamyl alcohol from cinnamaldehyde with Bacillus stearothermophilus alcohol dehydrogenase as the isolated enzyme and in recombinant E. coli cells (2013), Appl. Biochem. Biotechnol., 170, 1482-1490.
[Hirakawa 2004] Hirakawa, H.; Kamiya, N.; Kawarabayashi, Y.; Nagamune, T. Properties of an alcohol dehydrogenase from the hyperthermophilic archaeon Aeropyrum pernix K1 (2004), J. Biosci. Bioeng., 97, 202-206.
[Wu 2013] Wu, X.; Zhang, C.; Orita, I.; Imanaka, T.; Fukui, T.; Xing, X.H. Thermostable alcohol dehydrogenase from Thermococcus kodakarensis KOD1 for enantioselective bioconversion of aromatic secondary alcohols (2013), Appl. Environ. Microbiol., 79, 2209-2217.
[Guagliardi 1996] Guagliardi, A.; Martino, M.; Iaccarino, I.; De Rosa, M.; Rossi, M.; Bartolucci, S. Purification and characterization of the alcohol dehydrogenase from a novel strain of Bacillus stearothermophilus growing at 70°C (1996), Int. J. Biochem. Cell Biol., 28, 239-246.
[Malver 2014] Malver, O.; Sebastian, M.J.; Oppenheimer, N.J. Alteration in substrate specificity of horse liver alcohol dehydrogenase by an acyclic nicotinamide analog of NAD(+) (2014), DNA Repair, 23, 95-100.
[Moosavi-Movahedi 2013] Moosavi-Movahedi, F.; Saboury, A.A.; Alijanvand, H.H.; Bohlooli, M.; Salami, M.; Moosavi-Movahedi, A.A. Thermal inactivation and conformational lock studies on horse liver alcohol dehydrogenase: structural mechanism (2013), Int. J. Biol. Macromol., 58, 66-72.
[Tsuji 2016a] Tsuji, K.; Yoon, K.S.; Ogo, S. Biochemical characterization of a bifunctional acetaldehyde-alcohol dehydrogenase purified from a facultative anaerobic bacterium Citrobacter sp. S-77 (2016), J. Biosci. Bioeng., 121, 253-258.
[Cheng 2013] Cheng, F.; Hu, T.; An, Y.; Huang, J.; Xu, Y. Purification and enzymatic characterization of alcohol dehydrogenase from Arabidopsis thaliana (2013), Protein Expr. Purif., 90, 74-77.
[Ashraf 2017a] Ashraf, R.; Rashid, N.; Kanai, T.; Imanaka, T.; Akhtar, M. Pcal_1311, an alcohol dehydrogenase homologue from Pyrobaculum calidifontis, displays NADH-dependent high aldehyde reductase activity (2017), Extremophiles, 21, 1101-1110.
[Beer 2018] Beer, B.; Pick, A.; Doering, M.; Lommes, P.; Sieber, V. Substrate scope of a dehydrogenase from Sphingomonas species A1 and its potential application in the synthesis of rare sugars and sugar derivatives (2018), Microb. Biotechnol., 11, 747-758 .
[Ashraf 2017b] Ashraf, R.; Rashid, N.; Basheer, S.; Aziz, I.; Akhtar, M. Glutathione-dependent formaldehyde dehydrogenase homolog from Bacillus subtilis strain R5 is a propanol-preferring alcohol dehydrogenase (2017), Biochemistry, 82, 13-23 .
[Guo 2019] Guo, X.; Feng, Y.; Wang, X.; Liu, Y.; Liu, W.; Li, Q.; Wang, J.; Xue, S.; Zhao, Z.K. Characterization of the substrate scope of an alcohol dehydrogenase commonly used as methanol dehydrogenase (2019), Bioorg. Med. Chem. Lett., 29, 1446-1449 .
[Liu 2009] Liu, X.; Dong, Y.; Zhang, J.; Zhang, A.; Wang, L.; Feng, L. Two novel metal-independent long-chain alkyl alcohol dehydrogenases from Geobacillus thermodenitrificans NG80-2 (2009), Microbiology, 155, 2078-2085 .